TRNA modification in Dehalococcoides mccartyi (strain CBDB1)

Class: tRNA modification

Member: tRNA uridine(34) acetyltransferase, gene cbdbA595, UniProt A0A1C7D1B7, EC 2.3.1.311
  uridine(34) in tRNA + acetyl-CoA + S-adenosyl-L-methionine + H2O => 5-(carboxymethyl)uridine(34) in tRNA + 5'-deoxyadenosine + L-methionine + CoA + 2 H(+) [RHEA:61020] PMID:27455459
  Cofactors: [4Fe-4S] cluster
  Evidence for the pathway: experimental (PMID:27455459)
